Target: PGM1
Organism: Homo sapiens
Identifier: P36871
Protein name: Phosphoglucomutase-1

Regulation collected from pathway and interaction resources:
PAK1 (Serine/threonine-protein kinase PAK 1) activates PGM1 [HINT, InnateDB, PhosphoNetworks, PhosphoSite, RLIMS-P, SIGNOR, iPTMnet, phosphoELM; PMID 15378030, 17389360]
S100A1 (Protein S100-A1) inhibits PGM1 [HPRD, Lit-BM-17, SPIKE, Wang; PMID 8894274, 16189514]
S100B (Protein S100-B) activates PGM1 [HPRD, Lit-BM-17, SPIKE, Wang; PMID 8894274, 16189514]
PKN1 (Serine/threonine-protein kinase N1) activates PGM1 [SIGNOR, iPTMnet; PMID 15378030]
Signalling regulators without a cited paper, each activates PGM1: ARNT, CSNK2A1, HIF1A [Wang]
TRIM28 (Transcription intermediary factor 1-beta) regulates transcription of PGM1 [PAZAR; PMID 17542650]
Phosphorylation at Thr467 by PAK1 [KEA, PhosphoSite, RLIMS-P, SIGNOR, phosphoELM; PMID 15378030]; PKN1 [SIGNOR; PMID 15378030]
Phosphorylation at Thr485 by PAK1 [PhosphoSite, phosphoELM]

Intercellular roles and location: ecm, extracellular, intracellular
NetPath pathways: T Cell Receptor (TCR)